Kinetic measurements of one enzymatic reaction (part 1 of 2)
Acidobacteriaceae: laccase (EC 1.10.3.2), A0A249JLA1. Source: The first acidobacterial laccase-like multicopper oxidase revealed by metagenomics shows high salt and thermo-tolerance (PMID 28589226).
  - forward direction; cofactor Cu2+; rate law Michaelis-Menten; recombinant; pH 4, 25 °C; Km(2,6-Dimethoxyphenol) 0.00104 M, kcat/Km(2,6-Dimethoxyphenol) 6420 M^-1 s^-1, kcat 6.7 s^-1, concentration(2,6-Dimethoxyphenol) 0 to 0.02 M, concentration(Cu2+) 5e-05 M
Aeromonas hydrophila: laccase (EC 1.10.3.2), D5FL31. Source: Cloning, expression in Escherichia coli, and enzymatic properties of laccase from Aeromonas hydrophila WL-11 (PMID 20617743).
  - forward direction; cofactor Cu2+; rate law Michaelis-Menten; recombinant; pH 8, 37 °C; Km(2,6-Dimethoxyphenol) 0.00183 M, kcat 206 s^-1, kcat/Km(2,6-Dimethoxyphenol) 1.126e+05 M^-1 s^-1, concentration(2,6-Dimethoxyphenol) 0.0001 to 0.01 M, concentration(Cu2+) 0.0005 M
Agaricus bisporus: laccase (EC 1.10.3.2). Source: Comparison of different microbial laccases as tools for industrial uses (PMID 26844639).
  - forward direction; tissue fruit body; rate law Michaelis-Menten; pH 5, 25 °C; Vmax/Km(2,6-Dimethoxyphenol) 0.001667 ± 0.0003333 l g^-1 s^-1, concentration(2,6-Dimethoxyphenol) 2e-06 to 0.001 M, Km(2,6-Dimethoxyphenol) 0.0067 ± 0.000705 M, Vmax 1.5e-05 ± 1.5e-06 mol s^-1 g^-1
Alcaligenes faecalis: laccase (EC 1.10.3.2). Source: Isolation and characterization of an alkali and thermostable laccase from a novel Alcaligenes faecalis and its application in decolorization of synthetic dyes (PMID 31890646).
  - forward direction; cofactor Cu2+; rate law Michaelis-Menten; pH 8, 80 °C; Km(2,6-Dimethoxyphenol) 0.00048 M, kcat 1375 s^-1, Vmax 0.001833 katal l^-1, concentration(2,6-Dimethoxyphenol) 5e-05 to 0.0005 M
Alkalihalobacillus ligniniphilus: laccase (EC 1.10.3.2).
  - forward direction; cofactor Cu2+; rate law Michaelis-Menten; recombinant; pH 8, 37 °C; Km(2,6-Dimethoxyphenol) 0.00984 M, concentration(Cu2+) 0.005 M, kcat 6940 s^-1, Vmax 0.01153 M s^-1, kcat/Km(2,6-Dimethoxyphenol) 7.051e+05 M^-1 s^-1, concentration(unknown compound) 1.66e-06 M
Aquifex aeolicus: laccase (EC 1.10.3.2).
  - forward direction
Bacillus clausii: laccase (EC 1.10.3.2), cotA (Q5WEM6). Source: Characterization of an alkali- and halide- resistant laccase expressed in E. coli: CotA from Bacillus clausii (PMID 24915287).
  - forward direction; rate law Michaelis-Menten; recombinant; pH 7, 27 °C; Km(2,6-Dimethoxyphenol) 0.00102 M, concentration(unknown compound) 1e-08 M, kcat 4 s^-1, concentration(2,6-Dimethoxyphenol) 0 to 0.0125 M
Bacillus clausii: laccase (EC 1.10.3.2), cotA (Q5WEM6). Source: Biochemical properties and yields of diverse bacterial laccase-like multicopper oxidases expressed in Escherichia coli (PMID 26068013).
  - forward direction; rate law Allosteric feedback inhibition; recombinant; pH 8, 30 °C; concentration(unknown compound) 0.027 mg/ml, concentration(2,6-Dimethoxyphenol) 0 to 0.01 M, Km(2,6-Dimethoxyphenol) 0.008535 ± 0.002394 M, Ki(2,6-Dimethoxyphenol) 0.0038 ± 0.0012 M, kcat 65 ± 15.2 s^-1
Bacillus coagulans: laccase (EC 1.10.3.2). Source: Biochemical properties and yields of diverse bacterial laccase-like multicopper oxidases expressed in Escherichia coli (PMID 26068013).
  - forward direction; rate law Allosteric feedback inhibition; recombinant; pH 7.5, 30 °C; concentration(unknown compound) 0.0039 mg/ml, concentration(2,6-Dimethoxyphenol) 0 to 0.01 M, Km(2,6-Dimethoxyphenol) 0.000628 ± 6.7e-05 M, Ki(2,6-Dimethoxyphenol) 0.036 ± 0.0098 M, kcat 17 ± 0.8 s^-1
Bacillus licheniformis: laccase (EC 1.10.3.2).
  - forward direction; cofactor Cu2+
Bacillus licheniformis: laccase (EC 1.10.3.2).
  - forward direction; rate law Michaelis-Menten; pH 8, 50 °C; Vmax 7.74e-09 mol/s, kcat/Km(2,6-Dimethoxyphenol) 2.275e+05 M^-1 s^-1, kcat 100.3 s^-1, Km(2,6-Dimethoxyphenol) 0.0004407 M
  - forward direction; rate law Michaelis-Menten; pH 8, 50 °C; Vmax 5.367e-09 mol/s, kcat/Km(2,6-Dimethoxyphenol) 1.92e+05 M^-1 s^-1, Km(2,6-Dimethoxyphenol) 0.0005368 M, kcat 103.1 s^-1
Bacillus licheniformis: laccase (EC 1.10.3.2). Source: CotA laccase, a novel aflatoxin oxidase from Bacillus licheniformis, transforms aflatoxin B1 to aflatoxin Q1 and epi-aflatoxin Q1 (PMID 32387986).
  - forward direction; rate law Michaelis-Menten; recombinant; pH 7.2, 22 °C; concentration(2,6-Dimethoxyphenol) 1e-05 to 0.002 M, kcat 0.9 s^-1, Km(2,6-Dimethoxyphenol) 7.79e-05 M
Bacillus licheniformis: laccase (EC 1.10.3.2), cotA (H8WGE4). Source: Cloning and expression of thermo-alkali-stable laccase of Bacillus licheniformis in Pichia pastoris and its characterization (PMID 23500563).
  - forward direction; cofactor Cu2+; recombinant; pH 6.6, 30 °C; concentration(2,6-Dimethoxyphenol) 5e-05 to 0.002 M, kcat 1.4 s^-1, Km(2,6-Dimethoxyphenol) 5.75e-05 M
Bacillus licheniformis: laccase (EC 1.10.3.2), cotA (H8WGE4). Source: Comparison of different microbial laccases as tools for industrial uses (PMID 26844639).
  - forward direction; cofactor Cu2+; rate law Michaelis-Menten; recombinant; pH 5, 25 °C; concentration(2,6-Dimethoxyphenol) 2e-06 to 0.001 M, Vmax/Km(2,6-Dimethoxyphenol) 0.025 ± 0.003333 l g^-1 s^-1, Vmax 6.5e-05 ± 5e-06 mol s^-1 g^-1, Km(2,6-Dimethoxyphenol) 0.0026 ± 0.000157 M
Bacillus licheniformis: laccase (EC 1.10.3.2), cotA (Q65MU7). Source: Cloning and characterization of a new laccase from Bacillus licheniformis catalyzing dimerization of phenolic acids (PMID 18330561).
  - forward direction; cofactor Cu2+; rate law Michaelis-Menten; recombinant; pH 7, 22 °C; kcat 28 s^-1, concentration(2,6-Dimethoxyphenol) 5e-06 to 0.001 M, Km(2,6-Dimethoxyphenol) 5.67e-05 ± 1e-06 M
Bacillus pumilus: laccase (EC 1.10.3.2). Source: Bacillus pumilus laccase: a heat stable enzyme with a wide substrate spectrum (PMID 21266052).
  - forward direction; cofactor Cu2+; rate law Michaelis-Menten; recombinant; pH 7, 25 °C; kcat 11 ± 0.1 s^-1, concentration(2,6-Dimethoxyphenol) 6e-07 to 0.01 M, Km(2,6-Dimethoxyphenol) 0.00068 ± 2.7e-05 M
Bacillus pumilus: laccase (EC 1.10.3.2). Source: Bilirubin oxidase from Bacillus pumilus: a promising enzyme for the elaboration of efficient cathodes in biofuel cells (PMID 22410485).
  - forward direction; rate law Michaelis-Menten; recombinant; pH 6.8, 37 °C; Km(2,6-Dimethoxyphenol) 0.000822 M, concentration(2,6-Dimethoxyphenol) 2.5e-06 to 0.004 M, kcat 57 s^-1
Bacillus pumilus: laccase (EC 1.10.3.2). Source: Engineered Bacillus pumilus laccase-like multi- copper oxidase for enhanced oxidation of the lignin model compound guaiacol (PMID 28482039).
  - forward direction; rate law Michaelis-Menten; recombinant; pH 7, 21 °C; kcat 69.7 s^-1, concentration(2,6-Dimethoxyphenol) 0 to 0.005 M, Vmax 1.95e-11 ± 5e-13 mol/s, kcat/Km(2,6-Dimethoxyphenol) 5.96e+04 M^-1 s^-1, Km(2,6-Dimethoxyphenol) 0.00117 ± 8e-05 M
  - forward direction
Bacillus pumilus: bilirubin oxidase (EC 1.3.3.5), BPUM_0542 (A8FAG9). Source: Increasing the catalytic activity of Bilirubin oxidase from Bacillus pumilus: Importance of host strain and chaperones proteins (PMID 27165502).
  - forward direction; rate law Michaelis-Menten; recombinant; pH 7, 37 °C; concentration(unknown compound) 6e-10 to 4.3e-09 M, kcat 100 ± 4 s^-1, concentration(2,6-Dimethoxyphenol) 5e-06 to 0.005 M, Km(2,6-Dimethoxyphenol) 0.000774 ± 5.7e-05 M
Bacillus sp.: laccase (EC 1.10.3.2), A0A222C745. Source: Overexpression of a Laccase with Dye Decolorization Activity from Bacillus sp. Induced in Escherichia coli (PMID 28858869).
  - forward direction; recombinant; pH 7.8, 40 °C; kcat 45.4 s^-1, concentration(2,6-Dimethoxyphenol) 5e-05 to 0.002 M, kcat/Km(2,6-Dimethoxyphenol) 2.82e+05 M^-1 s^-1, Km(2,6-Dimethoxyphenol) 0.0001612 M
Bacillus sp.: laccase (EC 1.10.3.2), cotA (B9W2C5). Source: Enhanced expression of a recombinant bacterial laccase at low temperature and microaerobic conditions: purification and biochemical characterization (PMID 20473548).
  - forward direction; cofactor Cu2+; rate law Michaelis-Menten; recombinant; pH 7.4, 22 °C; concentration(2,6-Dimethoxyphenol) 5e-06 to 0.0001 M, kcat/Km(2,6-Dimethoxyphenol) 6e+04 M^-1 s^-1, Km(2,6-Dimethoxyphenol) 5.3e-05 M, kcat 3 s^-1
Bacillus subtilis: laccase (EC 1.10.3.2), A0A1W6S310. Source: The second conserved motif in bacterial laccase regulates catalysis and robustness (PMID 29516145).
  - forward direction; cofactor Cu2+
  - forward direction; cofactor Cu2+; rate law Michaelis-Menten; recombinant; pH 4.6, 60 °C; concentration(Cu2+) 0.005 M, concentration(2,6-Dimethoxyphenol) 0.00025 to 0.003 M, Km(2,6-Dimethoxyphenol) 7e-05 ± 8e-06 M, kcat/Km(2,6-Dimethoxyphenol) 1.134e+06 M^-1 s^-1, kcat 79 ± 0.9 s^-1
Bacillus subtilis: laccase (EC 1.10.3.2), A0A386JCD3. Source: The second conserved motif in bacterial laccase regulates catalysis and robustness (PMID 29516145).
  - forward direction; cofactor Cu2+; rate law Michaelis-Menten; recombinant; pH 4, 50 °C; kcat/Km(2,6-Dimethoxyphenol) 1.5e+05 M^-1 s^-1, concentration(2,6-Dimethoxyphenol) 0.00025 to 0.003 M, Km(2,6-Dimethoxyphenol) 0.00014 ± 1e-05 M, kcat 21 ± 0.4 s^-1, concentration(Cu2+) 0.005 M
  - forward direction; cofactor Cu2+
Bacillus subtilis: laccase (EC 1.10.3.2), H8WGE7. Source: Expression of CotA laccase in Pichia pastoris and its electrocatalytic sensing application for hydrogen peroxide (PMID 26062535).
  - forward direction; cofactor Cu2+; rate law Michaelis-Menten; recombinant; pH 6.8, 37 °C; kcat 0.87 ± 0.1 s^-1, concentration(2,6-Dimethoxyphenol) 5e-05 to 0.002 M, Km(2,6-Dimethoxyphenol) 0.000166 ± 1.8e-05 M
Bacillus subtilis: laccase (EC 1.10.3.2), cotA (P07788). Source: Perturbations of the T1 copper site in the CotA laccase from Bacillus subtilis: structural, biochemical, enzymatic and stability studies (PMID 16680453).
  - forward direction; rate law Michaelis-Menten; pH 7, 37 °C; Km(2,6-Dimethoxyphenol) 6e-05 ± 1.7e-05 M, kcat 6.65 ± 0.5 s^-1, concentration(2,6-Dimethoxyphenol) 1e-05 to 0.0002 M
  - forward direction
Bacillus subtilis: laccase (EC 1.10.3.2), cotA (P07788). Source: Copper incorporation into recombinant CotA laccase from Bacillus subtilis: characterization of fully copper loaded enzymes (PMID 17957391).
  - forward direction; tissue spore; rate law Michaelis-Menten; recombinant; pH 7, 37 °C; concentration(unknown compound) 0.3 mg/ml, concentration(2,6-Dimethoxyphenol) 0 to 0.001 M, Km(2,6-Dimethoxyphenol) 0.000216 ± 3.5e-05 M, kcat 29 ± 4 s^-1
  - forward direction; tissue spore; rate law Michaelis-Menten; recombinant; pH 7, 37 °C; kcat 7 ± 1 s^-1, Km(2,6-Dimethoxyphenol) 0.000358 ± 6e-05 M, concentration(2,6-Dimethoxyphenol) 0 to 0.001 M, concentration(unknown compound) 0.3 mg/ml
  - forward direction; tissue spore; rate law Michaelis-Menten; recombinant; pH 7, 37 °C; concentration(2,6-Dimethoxyphenol) 0 to 0.001 M, Km(2,6-Dimethoxyphenol) 0.000265 ± 2.3e-05 M, kcat 16 ± 1 s^-1, concentration(unknown compound) 0.3 mg/ml
  - forward direction; tissue spore; rate law Michaelis-Menten; recombinant; pH 7, 37 °C; concentration(2,6-Dimethoxyphenol) 0 to 0.001 M, kcat 23 ± 1 s^-1, Km(2,6-Dimethoxyphenol) 0.000192 ± 1.9e-05 M, concentration(unknown compound) 0.3 mg/ml
  - forward direction; tissue spore; rate law Michaelis-Menten; recombinant; pH 7, 37 °C; concentration(unknown compound) 0.3 mg/ml, kcat 22 ± 1 s^-1, concentration(2,6-Dimethoxyphenol) 0 to 0.001 M, Km(2,6-Dimethoxyphenol) 0.000202 ± 2.4e-05 M
Bacillus subtilis: laccase (EC 1.10.3.2), cotA (P07788). Source: Proximal mutations at the type 1 copper site of CotA laccase: spectroscopic, redox, kinetic and structural characterization of I494A and L386A mutants (PMID 18307408).
  - forward direction; cofactor Cu2+; rate law Michaelis-Menten; recombinant; pH 7, 37 °C; kcat 36 ± 5 s^-1, Km(2,6-Dimethoxyphenol) 0.000227 ± 4.1e-05 M, kcat/Km(2,6-Dimethoxyphenol) 1.6e+05 M^-1 s^-1, concentration(2,6-Dimethoxyphenol) 1e-05 to 0.001 M
  - forward direction; cofactor Cu2+
Bacillus subtilis: laccase (EC 1.10.3.2), cotA (P07788). Source: The role of Glu498 in the dioxygen reactivity of CotA- laccase from Bacillus subtilis (PMID 20200715).
  - forward direction; tissue spore; rate law Michaelis-Menten; recombinant; pH 7, 37 °C; kcat/Km(2,6-Dimethoxyphenol) 1.6e+05 M^-1 s^-1, kcat 36 ± 5 s^-1, concentration(2,6-Dimethoxyphenol) 1e-05 to 0.0002 M, Km(2,6-Dimethoxyphenol) 0.000227 ± 4.1e-05 M
  - forward direction; tissue spore
Bacillus subtilis: laccase (EC 1.10.3.2), cotA (P07788). Source: Characterization of an alkali- and halide- resistant laccase expressed in E. coli: CotA from Bacillus clausii (PMID 24915287).
  - forward direction; rate law Michaelis-Menten; recombinant; pH 7, 27 °C; kcat 6 s^-1, concentration(unknown compound) 1e-08 M, concentration(2,6-Dimethoxyphenol) 0 to 0.0125 M, Km(2,6-Dimethoxyphenol) 0.00034 M
Bacillus tequilensis: laccase (EC 1.10.3.2). Source: Purification and characterization of an extracellular, thermo-alkali-stable, metal tolerant laccase from Bacillus tequilensis SN4 (PMID 24871763).
  - forward direction; rate law Michaelis-Menten; pH 8, 85 °C; concentration(2,6-Dimethoxyphenol) 0.0001 to 0.005 M, kcat/Km(2,6-Dimethoxyphenol) 8.705e+04 M^-1 s^-1, Km(2,6-Dimethoxyphenol) 0.00084 ± 1.2e-05 M, kcat 73.15 s^-1
Bacillus tequilensis: laccase (EC 1.10.3.2). Source: An extracellular thermo-alkali-stable laccase from Bacillus tequilensis SN4, with a potential to biobleach softwood pulp (PMID 28324575).
  - forward direction; cofactor Cu2+
Burkholderia cepacia: laccase (EC 1.10.3.2), A0A385MQ73. Source: Transcriptional analysis of the laccase-like gene from Burkholderia cepacia BNS and expression in Escherichia coli (PMID 30362077).
  - forward direction; cofactor Cu2+; rate law Michaelis-Menten; recombinant; pH 10, 75 °C; kcat/Km(2,6-Dimethoxyphenol) 1.16e+07 M^-1 s^-1, Km(2,6-Dimethoxyphenol) 0.0001002 M, concentration(2,6-Dimethoxyphenol) 1e-06 to 0.001 M, kcat 1162 s^-1
Caldalkalibacillus thermarum: laccase (EC 1.10.3.2), HUR95_07435 (F5L3U7). Source: A novel laccase from thermoalkaliphilic bacterium Caldalkalibacillus thermarum strain TA2.A1 able to catalyze dimerization of a lignin model compound (PMID 29552695).
  - forward direction; cofactor Cu2+; rate law Michaelis-Menten; recombinant; pH 8, 70 °C; Km(2,6-Dimethoxyphenol) 0.0002 M, kcat 23 s^-1, concentration(2,6-Dimethoxyphenol) 5e-05 to 0.002 M, concentration(Cu2+) 0.001 M
Campylobacter jejuni: laccase (EC 1.10.3.2), A0A0H3PBA4. Source: Crystal structure of the multicopper oxidase from the pathogenic bacterium Campylobacter jejuni CGUG11284: characterization of a metallo-oxidase (PMID 22127520).
  - forward direction; rate law Michaelis-Menten; recombinant; pH 8, 37 °C; concentration(2,6-Dimethoxyphenol) 4e-05 to 0.0004 M, Km(2,6-Dimethoxyphenol) 0.000227 ± 3.6e-05 M, kcat 0.01167 ± 0.0003333 s^-1, kcat/Km(2,6-Dimethoxyphenol) 50 M^-1 s^-1
Corynebacterium glutamicum: laccase (EC 1.10.3.2), Cgl2967 (Q8NLH5). Source: Expanding the laccase- toolbox: a laccase from Corynebacterium glutamicum with phenol coupling and cuprous oxidase activity (PMID 24910971).
  - forward direction; cofactor Cu2+; rate law Michaelis-Menten; recombinant; pH 7.5, 25 °C; kcat 1.92 s^-1, kcat/Km(2,6-Dimethoxyphenol) 550 M^-1 s^-1, concentration(2,6-Dimethoxyphenol) 0.0001 to 0.01 M, Km(2,6-Dimethoxyphenol) 0.0035 M
Escherichia coli: laccase (EC 1.10.3.2), cueO (P36649).
  - forward direction; cofactor Cu2+; rate law Michaelis-Menten; recombinant; pH 7.5, 30 °C; kcat 0.02867 ± 0.0008333 s^-1, concentration(unknown compound) 0.005 mg/ml, Km(2,6-Dimethoxyphenol) 0.0018 ± 0.00016 M, concentration(2,6-Dimethoxyphenol) 0.00075 to 0.01 M
  - forward direction; cofactor Cu2+; rate law Michaelis-Menten; recombinant; pH 7.5, 30 °C; concentration(2,6-Dimethoxyphenol) 0.00075 to 0.01 M, kcat 0.002333 ± 0.0003333 s^-1, Km(2,6-Dimethoxyphenol) 0.00048 ± 0.00034 M, concentration(unknown compound) 0.005 mg/ml
Escherichia coli: laccase (EC 1.10.3.2), cueO (P36649). Source: Oxidation of phenolate siderophores by the multicopper oxidase encoded by the Escherichia coli yacK gene (PMID 11466290).
  - forward direction; cofactor Cu2+; recombinant; pH 5, 40 °C; Km(2,6-Dimethoxyphenol) 0.00212 M, concentration(Cu2+) 0.001 M, concentration(2,6-Dimethoxyphenol) 0.00028 to 0.01581 M, Vmax 0.001528 mol s^-1 g^-1
Escherichia coli: laccase (EC 1.10.3.2), cueO (P36649). Source: Crystal structure and electron transfer kinetics of CueO, a multicopper oxidase required for copper homeostasis in Escherichia coli (PMID 11867755).
  - forward direction; cofactor Cu2+; recombinant; pH 6.5, 22 °C; concentration(unknown compound) 2.5e-07 M, kcat 120 s^-1, concentration(Cu2+) 0.00025 M, Vmax 2.967e-06 M s^-1, concentration(2,6-Dimethoxyphenol) 0 to 0.002 M, Km(2,6-Dimethoxyphenol) 7.05e-05 M
Escherichia coli: laccase (EC 1.10.3.2), cueO (P36649). Source: Structure and function of the engineered multicopper oxidase CueO from Escherichia coli--deletion of the methionine-rich helical region covering the substrate-binding site (PMID 17804014).
  - forward direction; cofactor Cu2+; recombinant; pH 5.5, 25 °C; concentration(Cu2+) 0.001 M, Vmax 0.0008 ± 1.667e-05 katal g^-1, Km(2,6-Dimethoxyphenol) 0.0025 ± 0.0001 M
  - forward direction; cofactor Cu2+
  - forward direction; cofactor Cu2+; recombinant; pH 5.5, 25 °C; Km(Cu2+) 0.00014 M, concentration(Cu2+) 0 to 0.009 M, concentration(2,6-Dimethoxyphenol) 0.01 M, Vmax 0.0005667 katal g^-1
Escherichia coli: laccase (EC 1.10.3.2), cueO (P36649). Source: A new multicopper oxidase from Gram- positive bacterium Rhodococcus erythropolis with activity modulating methionine rich tail (PMID 23485678).
  - forward direction; cofactor Cu2+; rate law Michaelis-Menten; recombinant; pH 5.5, 30 °C; kcat 0.4975 ± 0.03783 s^-1, Km(2,6-Dimethoxyphenol) 0.00272 ± 0.00098 M, concentration(2,6-Dimethoxyphenol) 2.5e-05 to 0.05 M, kcat/Km(2,6-Dimethoxyphenol) 183 ± 80.17 M^-1 s^-1
  - forward direction; cofactor Cu2+
Escherichia coli: laccase (EC 1.10.3.2), cueO (P36649). Source: An enzymatic system for decolorization of wastewater dyes using immobilized CueO laccase-like multicopper oxidase on poly-3-hydroxybutyrate (PMID 29896867).
  - forward direction; cofactor Cu2+; rate law Michaelis-Menten; recombinant; pH 6.5, 30 °C; Km(2,6-Dimethoxyphenol) 0.0004 ± 0.0001 M, kcat/Km(2,6-Dimethoxyphenol) 1.07e+04 M^-1 s^-1, kcat 4.3 ± 0.1 s^-1, concentration(unknown compound) 0.001 mg/ml, concentration(2,6-Dimethoxyphenol) 0 to 0.006 M, concentration(Cu2+) 1e-05 M
  - forward direction; cofactor Cu2+; rate law Michaelis-Menten; recombinant; pH 6.5, 30 °C; kcat/Km(2,6-Dimethoxyphenol) 2100 M^-1 s^-1, concentration(Cu2+) 1e-05 M, kcat 1.7 ± 0.1 s^-1, concentration(2,6-Dimethoxyphenol) 0 to 0.006 M, concentration(unknown compound) 0.001 mg/ml, Km(2,6-Dimethoxyphenol) 0.0008 ± 0.0001 M
Geobacillus sp. JS12: laccase (EC 1.10.3.2), A0A142CYS4. Source: Biochemical characterization of a thermostable cobalt- or copper-dependent polyphenol oxidase with dye decolorizing ability from Geobacillus sp. JS12 (PMID 30143196).
  - forward direction; cofactor Cu2+; rate law Michaelis-Menten; recombinant; pH 5.5, 70 °C; concentration(Cu2+) 0.001 M, Km(2,6-Dimethoxyphenol) 0.00081 ± 0.00019 M, kcat 99.05 ± 11.38 s^-1, concentration(2,6-Dimethoxyphenol) 5e-06 to 0.00125 M, kcat/Km(2,6-Dimethoxyphenol) 1.22e+05 ± 6.115e+04 M^-1 s^-1
  - forward direction; cofactor Co2+; rate law Michaelis-Menten; recombinant; pH 5.5, 70 °C; kcat/Km(2,6-Dimethoxyphenol) 1.227e+06 ± 3.676e+05 M^-1 s^-1, concentration(Co2+) 0.001 M, kcat 62.44 ± 1.52 s^-1, Km(2,6-Dimethoxyphenol) 5e-05 ± 4.1e-06 M, concentration(2,6-Dimethoxyphenol) 5e-06 to 0.00125 M
Geobacillus sp. JS12: laccase (EC 1.10.3.2), A0A142CZ78. Source: Refolding, characterization, and dye decolorization ability of a highly thermostable laccase from Geobacillus sp. JS12 (PMID 32315700).
  - forward direction; cofactor Cu2+; rate law Michaelis-Menten; recombinant; pH 6.5, 70 °C; Km(2,6-Dimethoxyphenol) 0.00423 ± 0.00059 M, concentration(Cu2+) 0.0001 M, kcat 45.17 ± 2.82 s^-1, kcat/Km(2,6-Dimethoxyphenol) 1.068e+04 M^-1 s^-1
Klebsiella pneumoniae: laccase (EC 1.10.3.2).
  - forward direction; cofactor Cu2+; rate law Michaelis-Menten; recombinant; pH 8, 70 °C; Km(2,6-Dimethoxyphenol) 0.00124 ± 4e-05 M, kcat 2.93 ± 0.11 s^-1, concentration(2,6-Dimethoxyphenol) 0.0001 to 0.002 M, kcat/Km(2,6-Dimethoxyphenol) 2360 ± 90 M^-1 s^-1, concentration(Cu2+) 0.005 M
Klebsiella pneumoniae: laccase (EC 1.10.3.2), L0N455.
  - forward direction; cofactor Cu2+; rate law Michaelis-Menten; recombinant; pH 8, 37 °C; kcat/Km(2,6-Dimethoxyphenol) 1.2e+06 M^-1 s^-1, concentration(Cu2+) 8e-05 M, Km(2,6-Dimethoxyphenol) 2e-07 M, kcat 0.68 s^-1, concentration(2,6-Dimethoxyphenol) 5e-05 to 0.0002 M
Klebsiella sp. 601: laccase (EC 1.10.3.2), B0FMT2. Source: Gene cloning, protein purification, and enzymatic properties of multicopper oxidase, from Klebsiella sp. 601 (PMID 18772935).
  - forward direction; cofactor Cu2+; rate law Michaelis-Menten; recombinant; pH 8, 37 °C; kcat 1090 s^-1, concentration(Cu2+) 0.0002 M, Km(2,6-Dimethoxyphenol) 0.000487 M, kcat/Km(2,6-Dimethoxyphenol) 2.23e+06 M^-1 s^-1
Klebsiella sp. 601: laccase (EC 1.10.3.2), B0FMT2. Source: Engineering Klebsiella sp. 601 multicopper oxidase enhances the catalytic efficiency towards phenolic substrates (PMID 21624144).
  - forward direction; cofactor Cu2+; rate law Michaelis-Menten; recombinant; pH 5, 37 °C; kcat 3.78e+04 ± 32 s^-1, kcat/Km(2,6-Dimethoxyphenol) 1.327e+07 M^-1 s^-1, Km(2,6-Dimethoxyphenol) 0.002847 ± 3e-05 M, concentration(Cu2+) 0.0002 M, concentration(2,6-Dimethoxyphenol) 0.0002 to 0.005 M
  - forward direction; cofactor Cu2+
Kurthia huakuii: laccase (EC 1.10.3.2). Source: Characterization of a Highly Thermostable and Organic Solvent-Tolerant Copper-Containing Polyphenol Oxidase with Dye-Decolorizing Ability from Kurthia huakuii LAM0618T (PMID 27741324).
  - forward direction; cofactor Cu2+; recombinant; pH 7, 85 °C; concentration(Cu2+) 0.0002 M, Km(2,6-Dimethoxyphenol) 0.000457 M, concentration(2,6-Dimethoxyphenol) 0 to 0.01 M, kcat 0.468 s^-1, kcat/Km(2,6-Dimethoxyphenol) 1024 M^-1 s^-1
Lactobacillus plantarum: laccase (EC 1.10.3.2). Source: Cloning and characterization of a new laccase from Lactobacillus plantarum J16 CECT 8944 catalyzing biogenic amines degradation (PMID 26590586).
  - forward direction; rate law Michaelis-Menten; recombinant; pH 7.4, 37 °C; Vmax 1.583e-06 mol s^-1 g^-1, concentration(2,6-Dimethoxyphenol) 0.0001 to 0.05 M, Km(2,6-Dimethoxyphenol) 0.00167 M
Lysobacter sp. T-15: laccase (EC 1.10.3.2). Source: A novel laccase with urate oxidation activity from Lysobacter sp. T-15 (PMID 20675295).
  - forward direction; cofactor Cu2+; rate law Michaelis-Menten; recombinant; pH 5.2, 37 °C; kcat 540 s^-1, Km(2,6-Dimethoxyphenol) 0.0047 M, Vmax 0.008333 mol s^-1 g^-1

Reaction: O2 + 2,6-Dimethoxyphenol <-> 2 H2O + Oxidized donor (SABIO-RK)